EC 1.3.1.34, 2,4-dienoyl-CoA reductase (NADPH) (SABIO-RK enzyme)
Other names: trans-2,3-didehydroacyl-CoA:NADP+ 4-oxidoreductase; 4-enoyl-CoA reductase (NADPH); 4-enoyl coenzyme A (reduced nicotinamide adenine dinucleotide phosphate) reductase; 4-enoyl-CoA reductase; 2,4-dienoyl-CoA reductase (NADPH)
Class: Oxidoreductases > Acting on the CH-CH group of donors > With NAD(+) or NADP(+) as acceptor

Reactions measured:
- NADP+ + trans-2,3-Didehydroacyl-CoA <-> H+ + NADPH + trans,trans-2,3,4,5-Tetradehydroacyl-CoA
- H+ + NADPH + trans-2,trans-4-Hexadienoyl-CoA <-> NADP+ + trans-3-Hexenoyl-CoA
- H+ + NADPH + trans-2,trans-4-Decadienoyl-CoA <-> NADP+ + trans-3-Decenoyl-CoA
- H+ + NADPH + trans-2,cis-(4,7,10,13,16,19)-Docosaheptaenoyl-CoA <-> NADP+ + trans-3,cis-(7,10,13,16,19)-Docosahexenoyl-CoA